Econazole nitrate
KEGG compound C08069

Properties
* Formula: C18H15Cl3N2O. HNO3
* Exact mass: 443.0206
* Mol weight: 444.6963

Comment
* Same as: D00881

Cross-references
* CAS: 24169-02-6
* PubChem: 10269
* ChEBI: 4755
* NIKKAJI: J244.551D
